MNXR153297: L-Cysteine:tRNA(Cys) ligase (AMP-forming)

Reaction: diphosphate (MNXM11) + AMP (MNXM728294) + L-Cysteinyl-tRNA(Cys) (MNXM729660) = a tRNACys (MNXM162355) + ATP (MNXM3) + L-cysteine (MNXM738068)
Not balanced or not checked.
Compounds:
- diphosphate (MNXM11; chebi:33019), HO7P2, charge -3, SMILES [H]OP(=O)([O-])OP(=O)([O-])[O-]
- AMP (MNXM728294; chebi:456215), C10H12N5O7P, charge -2, SMILES NC1=NC=NC2=C1N=CN2[C@@H]1O[C@H](COP(=O)([O-])[O-])[C@@H](O)[C@H]1O
- L-Cysteinyl-tRNA(Cys) (MNXM729660; seedM:cpd12255)
- a tRNACys (MNXM162355; metacycM:CYS-tRNAs), C28H34N11O21P3*, charge -3, SMILES [*]OP(=O)([O-])OC[C@H]1O[C@@H](N2C=CC(N)=NC2=O)[C@H](O)[C@@H]1OP(=O)([O-])OC[C@H]1O[C@@H](N2C=CC(N)=NC2=O)[C@H](O)[C@@H]1OP(=O)([O-])OC[C@H]1O[C@@H](N2C=NC3=C(N)N=CN=C32)[C@H](O)[C@@H]1O
- ATP (MNXM3; chebi:30616), C10H12N5O13P3, charge -4, SMILES NC1=NC=NC2=C1N=CN2[C@@H]1O[C@H](COP(=O)([O-])OP(=O)([O-])OP(=O)([O-])[O-])[C@@H](O)[C@H]1O
- L-cysteine (MNXM738068; chebi:35235), C3H7NO2S, charge 0, SMILES [NH3+][C@@H](CS)C(=O)[O-]
EC numbers: 6.1.1.16 (cysteine--tRNA ligase)

The same reaction in each source database:
- ModelSEED rxn06435 (L-Cysteine:tRNA(Cys) ligase (AMP-forming); Cysteinyl-tRNA synthetase; R03650; cysteine--trna ligase): ATP + L-Cysteine + tRNA(Cys) = PPi + AMP + H+ + L-Cysteinyl-tRNA(Cys)
